Organism: Lactococcus lactis subsp. cremoris SK11
Source: RegPrecise 3
Regulator type: RNA regulatory element
Size: 11 genes in 1 operons
Method: comparative genomics reconstruction; positions are relative to the first gene's start codon

Regulated operons:
Operon hisC-hisZ-LACR_1334-hisD-hisB-ymdC-hisH-hisA-hisF-his(I/E)-hisK
  Element: AAACAAGAGATGAAA... at -284 (score 81)
  hisC (LACR_1336): Histidinol-phosphate aminotransferase (EC 2.6.1.9)
  hisZ (LACR_1335): ATP phosphoribosyltransferase regulatory subunit (EC 2.4.2.17)
  LACR_1334: hypothetical protein
  hisD (LACR_1332): Histidinol dehydrogenase (EC 1.1.1.23)
  hisB (LACR_1331): Imidazoleglycerol-phosphate dehydratase (EC 4.2.1.19)
  ymdC (LACR_1330): Probable aminoglycoside 3'-phosphotransferase (EC 2.7.1.95) (Kanamycin kinase)
  hisH (LACR_1329): Imidazole glycerol phosphate synthase amidotransferase subunit (EC 2.4.2.-)
  hisA (LACR_1328): Phosphoribosylformimino-5-aminoimidazole carboxamide ribotide isomerase (EC 5.3.1.16)
  hisF (LACR_1327): Imidazole glycerol phosphate synthase cyclase subunit (EC 4.1.3.-)
  his(I/E) (LACR_1326): Phosphoribosyl-AMP cyclohydrolase (EC 3.5.4.19) / Phosphoribosyl-ATP pyrophosphatase (EC 3.6.1.31)
  hisK (LACR_1325): Histidinol-phosphatase (EC 3.1.3.15)

Regulon: T-box(His) regulon
Biological process: Amino acid metabolism
Effector: His-tRNA
Regulator family: RF00230
Regulog: T-box(His) - Streptococcaceae
